Lipopolysaccharide biosynthesis in Salmonella paratyphi A (strain AKU_12601)

Class: Bacterial outer membrane biogenesis

Member: Bifunctional polymyxin resistance protein ArnA, gene arnA (SSPA0528), UniProt B5BCP6, EC 2.1.2.13, 1.1.1.305
  UDP-alpha-D-glucuronate + NAD(+) = UDP-beta-L-threo-pentopyranos-4-ulose + CO2 + NADH [RHEA:24702]
  UDP-4-amino-4-deoxy-beta-L-arabinose + (6R)-10-formyltetrahydrofolate = UDP-4-deoxy-4-formamido-beta-L-arabinose + (6S)-5,6,7,8-tetrahydrofolate + H(+) [RHEA:24706]
  Function: Bifunctional enzyme that catalyzes the oxidative decarboxylation of UDP-glucuronic acid (UDP-GlcUA) to UDP-4-keto-arabinose (UDP-Ara4O) and the addition of a formyl group to UDP-4-amino-4-deoxy-L-arabinose (UDP-L-Ara4N) to form UDP-L-4-formamido-arabinose (UDP-L-Ara4FN). The modified arabinose is attached to lipid A and is required for resistance to polymyxin and cationic antimicrobial peptides.
  Evidence for the pathway: by sequence model
Member: UDP-4-amino-4-deoxy-L-arabinose--oxoglutarate aminotransferase, gene arnB (SSPA0530), UniProt B5BCP8, EC 2.6.1.87
  UDP-4-amino-4-deoxy-beta-L-arabinose + 2-oxoglutarate = UDP-beta-L-threo-pentopyranos-4-ulose + L-glutamate [RHEA:24710]
  Cofactors: pyridoxal 5'-phosphate
  Function: Catalyzes the conversion of UDP-4-keto-arabinose (UDP-Ara4O) to UDP-4-amino-4-deoxy-L-arabinose (UDP-L-Ara4N). The modified arabinose is attached to lipid A and is required for resistance to polymyxin and cationic antimicrobial peptides.
  Evidence for the pathway: by sequence model
Member: Undecaprenyl-phosphate 4-deoxy-4-formamido-L-arabinose transferase, gene arnC (SSPA0529), UniProt B5BCP7, EC 2.4.2.53
  UDP-4-deoxy-4-formamido-beta-L-arabinose + di-trans,octa-cis-undecaprenyl phosphate = 4-deoxy-4-formamido-alpha-L-arabinopyranosyl di-trans,octa-cis-undecaprenyl phosphate + UDP [RHEA:27722]
  Location: Cell inner membrane; Multi-pass membrane protein
  Evidence for the pathway: by sequence model
Member: Probable 4-deoxy-4-formamido-L-arabinose-phosphoundecaprenol deformylase ArnD, gene arnD (SSPA0527), UniProt B5BCP5, EC 3.5.1.n3
  4-deoxy-4-formamido-alpha-L-arabinopyranosyl di-trans,octa-cis-undecaprenyl phosphate + H2O = 4-amino-4-deoxy-alpha-L-arabinopyranosyl di-trans,octa-cis-undecaprenyl phosphate + formate [RHEA:27734]
  Evidence for the pathway: by sequence model
Member: Probable 4-amino-4-deoxy-L-arabinose-phosphoundecaprenol flippase subunit ArnE, gene arnE (SSPA0525), UniProt B5BCP3
  Location: Cell inner membrane; Multi-pass membrane protein
  Function: Translocates 4-amino-4-deoxy-L-arabinose-phosphoundecaprenol (alpha-L-Ara4N-phosphoundecaprenol) from the cytoplasmic to the periplasmic side of the inner membrane.
  Evidence for the pathway: by sequence model
Member: Probable 4-amino-4-deoxy-L-arabinose-phosphoundecaprenol flippase subunit ArnF, gene arnF (SSPA0524), UniProt B5BCP2
  Location: Cell inner membrane; Multi-pass membrane protein
  Function: Translocates 4-amino-4-deoxy-L-arabinose-phosphoundecaprenol (alpha-L-Ara4N-phosphoundecaprenol) from the cytoplasmic to the periplasmic side of the inner membrane.
  Evidence for the pathway: by sequence model
Member: 2-dehydro-3-deoxyphosphooctonate aldolase, gene kdsA (SSPA1028), UniProt B5BI79, EC 2.5.1.55
  D-arabinose 5-phosphate + phosphoenolpyruvate + H2O = 3-deoxy-alpha-D-manno-2-octulosonate-8-phosphate + phosphate [RHEA:14053]
  Location: Cytoplasm
  Evidence for the pathway: by sequence model
Member: 3-deoxy-manno-octulosonate cytidylyltransferase, gene kdsB (SSPA1683), UniProt B5BBP0, EC 2.7.7.38
  3-deoxy-alpha-D-manno-oct-2-ulosonate + CTP = CMP-3-deoxy-beta-D-manno-octulosonate + diphosphate [RHEA:23448]
  Location: Cytoplasm
  Evidence for the pathway: by sequence model
